Anisomycin
Rattus norvegicus, Comparative Toxicogenomics Database, MeSH D000841

Anisomycin results in decreased degradation of mRNA:
- Nefh, Nefl, Nefm (PMID 1280263)

Anisomycin results in increased expression of protein modified form:
- Mapk1, Mapk3 (PMID 25233930)

Anisomycin results in increased phosphorylation of protein:
- Jun (PMID 9751194)

Anisomycin results in increased expression of mRNA:
- Postn (PMID 15121739)

Anisomycin results in decreased expression of protein:
- Ret (PMID 17555550)

Interactions in context:
- [Colistin co-treated with Anisomycin] results in increased phosphorylation of BCL2 protein (PMID 28842171)
- Anisomycin promotes the reaction [Colistin results in increased expression of BECN1 protein] (PMID 28842171)
- Anisomycin inhibits the reaction [gamma-glutamylcysteine inhibits the reaction [[Cadmium Chloride results in increased abundance of Cadmium] which results in increased cleavage of CASP3 protein]] (PMID 34767868)
- [Colistin co-treated with Anisomycin] results in increased cleavage of CASP3 protein (PMID 28842171)
- Anisomycin inhibits the reaction [gamma-glutamylcysteine inhibits the reaction [[Cadmium Chloride results in increased abundance of Cadmium] which results in increased cleavage of CASP9 protein]] (PMID 34767868)
- Anisomycin inhibits the reaction [Cocaine results in increased expression of HSPA9 protein] (PMID 12422371)
- Anisomycin inhibits the reaction [neohesperidin results in decreased secretion of IFNG protein] (PMID 33604646)
- Anisomycin inhibits the reaction [neohesperidin results in increased secretion of IL27 protein] (PMID 33604646)
- Anisomycin inhibits the reaction [neohesperidin results in increased secretion of IL4 protein] (PMID 33604646)
- Anisomycin inhibits the reaction [neohesperidin results in decreased secretion of IL6 protein] (PMID 33604646)
- Anisomycin results in increased phosphorylation of and results in increased activity of MAPK14 protein (PMID 15961565)
- Anisomycin results in increased phosphorylation of and results in increased activity of MAPK8 protein (PMID 15961565)
- Anisomycin inhibits the reaction [gamma-glutamylcysteine inhibits the reaction [[Cadmium Chloride results in increased abundance of Cadmium] which results in increased cleavage of PARP1 protein]] (PMID 34767868)
- [Colistin co-treated with Anisomycin] results in increased cleavage of PARP1 protein (PMID 28842171)
- Anisomycin inhibits the reaction [Isoproterenol results in increased expression of PTPN5 protein] (PMID 17623046)
- Anisomycin promotes the reaction [Colistin results in increased degradation of SQSTM1 protein] (PMID 28842171)
- Anisomycin inhibits the reaction [neohesperidin results in decreased secretion of TNF protein] (PMID 33604646)
- Anisomycin promotes the reaction [Colistin results in increased expression of TP53 protein] (PMID 28842171)

Effects on cell and tissue processes:
- [Colistin co-treated with Anisomycin] results in increased apoptotic chromosome condensation, in PC12 Cells (PMID 28842171)
- Anisomycin inhibits the reaction [gamma-glutamylcysteine inhibits the reaction [[Cadmium Chloride results in increased abundance of Cadmium] which results in increased apoptotic process]], in PC12 Cells (PMID 34767868)
- Anisomycin promotes the reaction [Colistin results in increased autophagosome assembly], in PC12 Cells (PMID 28842171)
- Anisomycin inhibits the reaction [evodiamine inhibits the reaction [Bortezomib results in decreased cell population proliferation]], in Ganglia, Spinal, Neurons (PMID 38010754)
- Anisomycin inhibits the reaction [evodiamine inhibits the reaction [Bortezomib results in decreased cell population proliferation]], in Schwann Cells, Cell Line, Transformed (PMID 38010754)
- Anisomycin results in decreased cell population proliferation, in PC12 Cells (PMID 28842171)
- Anisomycin inhibits the reaction [evodiamine inhibits the reaction [[Bortezomib affects cellular iron ion homeostasis] which results in increased abundance of Iron]], in Ganglia, Spinal, Neurons (PMID 38010754)
- Anisomycin inhibits the reaction [evodiamine inhibits the reaction [[Bortezomib affects cellular iron ion homeostasis] which results in increased abundance of Iron]], in Schwann Cells, Cell Line, Transformed (PMID 38010754)
- Anisomycin inhibits the reaction [gamma-glutamylcysteine inhibits the reaction [[Cadmium Chloride results in increased abundance of Cadmium] which results in decreased cellular metabolic process]], in PC12 Cells (PMID 34767868)
- Anisomycin inhibits the reaction [evodiamine inhibits the reaction [[Bortezomib results in increased detection of oxidative stress] which results in decreased abundance of Glutathione]], in Ganglia, Spinal, Neurons (PMID 38010754)
- Anisomycin inhibits the reaction [evodiamine inhibits the reaction [[Bortezomib results in increased detection of oxidative stress] which results in decreased abundance of Glutathione]], in Schwann Cells, Cell Line, Transformed (PMID 38010754)
- Anisomycin inhibits the reaction [evodiamine inhibits the reaction [[Bortezomib results in increased detection of oxidative stress] which results in increased abundance of Malondialdehyde]], in Ganglia, Spinal, Neurons (PMID 38010754)
- Anisomycin inhibits the reaction [evodiamine inhibits the reaction [[Bortezomib results in increased detection of oxidative stress] which results in increased abundance of Malondialdehyde]], in Schwann Cells, Cell Line, Transformed (PMID 38010754)
- Anisomycin inhibits the reaction [evodiamine inhibits the reaction [[Bortezomib results in increased detection of oxidative stress] which results in increased abundance of Reactive Oxygen Species]], in Ganglia, Spinal, Neurons (PMID 38010754)
- Anisomycin inhibits the reaction [evodiamine inhibits the reaction [[Bortezomib results in increased detection of oxidative stress] which results in increased abundance of Reactive Oxygen Species]], in Schwann Cells, Cell Line, Transformed (PMID 38010754)
- Anisomycin results in decreased fear response (PMID 26320738)
- Anisomycin inhibits the reaction [evodiamine inhibits the reaction [Bortezomib results in increased ferroptosis]], in Ganglia, Spinal, Neurons (PMID 38010754)
- Anisomycin inhibits the reaction [evodiamine inhibits the reaction [Bortezomib results in increased ferroptosis]], in Schwann Cells, Cell Line, Transformed (PMID 38010754)
- Anisomycin inhibits the reaction [neohesperidin results in increased negative regulation of JUN kinase activity], in Myocardium (PMID 33604646)
- Anisomycin results in increased positive regulation of apoptotic DNA fragmentation, in PC12 Cells (PMID 9751194)
- Anisomycin inhibits the reaction [neohesperidin results in increased positive regulation of cytokine production involved in inflammatory response], in Serum (PMID 33604646)
- Anisomycin results in increased positive regulation of p38MAPK cascade, in Liver, Epithelial Cells, Cell Line (PMID 25233930)
- Anisomycin inhibits the reaction [neohesperidin results in increased positive regulation of phagocytosis], in Blood, Neutrophils (PMID 33604646)
- Anisomycin results in increased reactive oxygen species biosynthetic process, in PC12 Cells (PMID 28842171)
- Colistin promotes the reaction [Anisomycin results in increased reactive oxygen species biosynthetic process], in PC12 Cells (PMID 28842171)
- TP53 protein affects the reaction [Colistin promotes the reaction [Anisomycin results in increased reactive oxygen species biosynthetic process]], in PC12 Cells (PMID 28842171)
